Txnip-Nlrp3-Asc-Casp1 complex
Mus musculus, CORUM

Non-alcoholic fatty liver disease (PMID:28499273)

Synonyms: Txnip-Nlrp3 inflammasome complex
Functions: regulation of inflammatory response
Cell line: Liver
Purification: coimmunoprecipitation
Reference: PMID 28499273

Subunits (4):
- Casp1 (caspase 1): Caspase-1
- Nlrp3 (NLR family, pyrin domain containing 3): NACHT, LRR and PYD domains-containing protein 3
- Pycard (PYD and CARD domain containing): Apoptosis-associated speck-like protein containing a CARD
- Txnip (thioredoxin interacting protein): Thioredoxin-interacting protein
